SynGO synapse annotation of C1ql2
Organism: Mus musculus
Type: Gene Ontology causal activity model
Rationale: C1qrl1 promotes climbing fiber synapse refinement during development (Fig. 2) and its interaction with Bai3 is essential for the maintenance of CF synapse in adults (Fig. 5). Experimental description: Here, we show that C1ql1, a member of the C1q family of proteins, is provided by climbing fibers (CFs) and serves as a crucial anterograde signal to determine and maintain the single-winner CF in the mouse cerebellum throughout development and adulthood. Abstract, p. 316
Gene products: C1ql2

Annotated activities:
1. activity of C1ql2 [RNAi, confocal microscopy, immunodetection assay, knockout, patch-clamp recording: PMID 25611509]
   part of: regulation of synapse maturation (occurs in cerebellar climbing fiber to Purkinje cell synapse) [PMID 25611509]